Fulvestrant (part 4 of 19)
Homo sapiens, Comparative Toxicogenomics Database, MeSH D000077267

- [bisphenol A co-treated with Fulvestrant] results in increased methylation of CD70 gene (PMID 31601247)
- [bisphenol A co-treated with Fulvestrant] results in increased methylation of CD72 gene (PMID 31601247)
- [bisphenol S co-treated with Fulvestrant] results in increased methylation of CD8A gene (PMID 31601247)
- [Fulvestrant co-treated with Sirolimus] results in decreased expression of CDC20 mRNA (PMID 19016759)
- Fulvestrant inhibits the reaction [Estradiol results in increased expression of CDC25B protein] (PMID 20208560)
- [bisphenol F co-treated with Fulvestrant] results in decreased methylation of CDC37L1 gene (PMID 31601247)
- [bisphenol A co-treated with Fulvestrant] results in decreased methylation of CDC42BPA gene (PMID 31601247)
- [bisphenol A co-treated with Fulvestrant] results in increased methylation of CDC42EP2 gene (PMID 31601247)
- [bisphenol A co-treated with Fulvestrant] results in decreased methylation of CDC42EP3 gene (PMID 31601247)
- [bisphenol A co-treated with Fulvestrant] results in increased methylation of CDC42EP5 gene (PMID 31601247)
- [bisphenol A co-treated with Fulvestrant] results in increased methylation of CDCP2 gene (PMID 31601247)
- [AG 1879 co-treated with Fulvestrant] inhibits the reaction [Chlorpyrifos results in decreased expression of and affects the localization of CDH1 protein] (PMID 32956863)
- Fulvestrant inhibits the reaction [2,4-dihydroxybenzophenone results in decreased expression of CDH1 protein] (PMID 27145024)
- Fulvestrant inhibits the reaction [3,4,5,3',4'-pentachlorobiphenyl results in decreased expression of CDH1 mRNA] (PMID 28284859)
- Fulvestrant inhibits the reaction [4-tert-octylphenol results in decreased expression of CDH1 protein] (PMID 27145024)
- Fulvestrant inhibits the reaction [[afimoxifene co-treated with EGF protein] results in increased expression of CDH1 protein] (PMID 19593637)
- Fulvestrant inhibits the reaction [afimoxifene results in increased expression of CDH1 protein] (PMID 19593637)
- Fulvestrant inhibits the reaction [bisphenol A results in decreased expression of CDH1 protein] (PMID 25690688, 26407941, 28844962)
- Fulvestrant inhibits the reaction [bisphenol A results in increased expression of CDH1 protein] (PMID 28808208)
- Fulvestrant inhibits the reaction [bisphenol F results in increased expression of CDH1 protein] (PMID 28808208)
- Fulvestrant inhibits the reaction [bisphenol S results in increased expression of CDH1 protein] (PMID 28808208)
- Fulvestrant inhibits the reaction [Chlorpyrifos results in decreased expression of CDH1 protein] (PMID 32956863)
- Fulvestrant inhibits the reaction [Estradiol results in decreased expression of CDH1 protein] (PMID 25690688, 26407941, 27539251)
- Fulvestrant inhibits the reaction [fludioxonil results in decreased expression of CDH1 protein] (PMID 27539251)
- Fulvestrant inhibits the reaction [nonylphenol results in decreased expression of CDH1 protein] (PMID 25690688, 26407941)
- Fulvestrant inhibits the reaction [Triclosan results in decreased expression of CDH1 protein] (PMID 28844962)
- Fulvestrant inhibits the reaction [Zearalenone results in decreased expression of CDH1 protein] (PMID 39306225)
- [bisphenol A co-treated with Fulvestrant] results in increased methylation of CDH13 gene (PMID 31601247)
- [bisphenol A co-treated with Fulvestrant] results in increased methylation of CDH16 gene (PMID 31601247)
- [bisphenol A co-treated with Fulvestrant] results in decreased methylation of CDH18 gene (PMID 31601247)
- Fulvestrant inhibits the reaction [2,4-dihydroxybenzophenone results in increased expression of CDH2 protein] (PMID 27145024)
- Fulvestrant inhibits the reaction [3,4,5,3',4'-pentachlorobiphenyl results in increased expression of CDH2 mRNA] (PMID 28284859)
- Fulvestrant inhibits the reaction [4-tert-octylphenol results in increased expression of CDH2 protein] (PMID 27145024)
- Fulvestrant inhibits the reaction [bisphenol A results in increased expression of CDH2 protein] (PMID 28808208, 28844962)
- Fulvestrant inhibits the reaction [bisphenol F results in increased expression of CDH2 protein] (PMID 28808208)
- Fulvestrant inhibits the reaction [bisphenol S results in increased expression of CDH2 protein] (PMID 28808208)
- Fulvestrant inhibits the reaction [Estradiol results in increased expression of CDH2 protein] (PMID 27539251, 28844962)
- Fulvestrant inhibits the reaction [fludioxonil results in increased expression of CDH2 protein] (PMID 27539251)
- Fulvestrant inhibits the reaction [Triclosan results in increased expression of CDH2 protein] (PMID 28844962)
- [bisphenol A co-treated with Fulvestrant] affects the methylation of CDH20 gene (PMID 31601247)
- [bisphenol A co-treated with Fulvestrant] results in increased methylation of CDH22 gene (PMID 31601247)
- [bisphenol A co-treated with Fulvestrant] results in decreased methylation of CDH4 gene (PMID 31601247)
- [bisphenol A co-treated with Fulvestrant] results in increased methylation of CDH6 gene (PMID 31601247)
- [bisphenol A co-treated with Fulvestrant] results in decreased methylation of CDH8 gene (PMID 31601247)
- [bisphenol A co-treated with Fulvestrant] results in increased methylation of CDHR1 gene (PMID 31601247)
- [bisphenol A co-treated with Fulvestrant] results in decreased methylation of CDHR5 gene (PMID 31601247)
- Cadmium inhibits the reaction [Fulvestrant results in decreased expression of CDK1 mRNA] (PMID 31646340)
- [Fulvestrant co-treated with Sirolimus] results in decreased expression of CDK1 mRNA (PMID 19016759)
- Fulvestrant inhibits the reaction [Cadmium results in decreased expression of CDK1 mRNA] (PMID 31646340)
- CDK12 affects the susceptibility to Fulvestrant (PMID 19651820)
- [bisphenol F co-treated with Fulvestrant] results in increased methylation of CDK2 gene (PMID 31601247)
- Fulvestrant inhibits the reaction [DDT results in increased phosphorylation of and results in increased activity of CDK2 protein] (PMID 9049186)
- Fulvestrant inhibits the reaction [Estradiol results in increased phosphorylation of and results in increased activity of CDK2 protein] (PMID 9049186)
- [bisphenol A co-treated with Fulvestrant] results in increased methylation of CDK2AP1 gene (PMID 31601247)
- Fulvestrant inhibits the reaction [bisphenol A results in increased expression of CDK4 protein] (PMID 19361625)
- Fulvestrant inhibits the reaction [Estradiol results in increased expression of CDK4 protein] (PMID 19361625)
- [bisphenol A co-treated with Fulvestrant] results in increased methylation of CDK6 gene (PMID 31601247)
- CDK6 affects the susceptibility to Fulvestrant (PMID 24169358)
- [CDK6 affects the susceptibility to Fulvestrant] which affects the phosphorylation of RB1 protein (PMID 24169358)
- [bisphenol S co-treated with Fulvestrant] results in decreased methylation of CDK8 gene (PMID 31601247)
- CDKN1A affects the susceptibility to Fulvestrant (PMID 24169358)
- Fulvestrant inhibits the reaction [ESR1 protein binds to CDKN1A promoter] (PMID 20696891)
- Fulvestrant inhibits the reaction [Estradiol results in decreased expression of CDKN1A protein] (PMID 12473173, 15870704, 27539251)
- Fulvestrant inhibits the reaction [fludioxonil results in decreased expression of CDKN1A protein] (PMID 27539251)
- Fulvestrant inhibits the reaction [Methoxychlor results in decreased expression of CDKN1A mRNA] (PMID 24835555)
- Fulvestrant inhibits the reaction [Triclosan results in decreased expression of CDKN1A mRNA] (PMID 24835555)
- [bisphenol A co-treated with Fulvestrant] results in decreased methylation of CDKN1B gene (PMID 31601247)
- [Fulvestrant co-treated with 2-(1H-indazol-4-yl)-6-(4-methanesulfonylpiperazin-1-ylmethyl)-4-morpholin-4-ylthieno(3,2-d)pyrimidine] results in increased expression of CDKN1B protein (PMID 33484789)
- Fulvestrant inhibits the reaction [Estradiol results in increased degradation of CDKN1B protein] (PMID 17283133, 23029392)
- [bisphenol F co-treated with Fulvestrant] results in increased methylation of CDPF1 gene (PMID 31601247)
- [bisphenol A co-treated with Fulvestrant] results in increased methylation of CDSN gene (PMID 31601247)
- [bisphenol A co-treated with Fulvestrant] results in increased methylation of CDX4 gene (PMID 31601247)
- [bisphenol A co-treated with Fulvestrant] results in increased methylation of CEACAM16 gene (PMID 31601247)
- [bisphenol A co-treated with Fulvestrant] results in increased methylation of CEACAM18 gene (PMID 31601247)
- [bisphenol A co-treated with Fulvestrant] results in increased methylation of CEBPA gene (PMID 31601247)
- [bisphenol F co-treated with Fulvestrant] results in increased methylation of CEBPD gene (PMID 31601247)
- [bisphenol A co-treated with Fulvestrant] results in increased methylation of CECR2 gene (PMID 31601247)
- [bisphenol A co-treated with Fulvestrant] results in increased methylation of CECR7 gene (PMID 31601247)
- [bisphenol A co-treated with Fulvestrant] results in increased methylation of CELF2 gene (PMID 31601247)
- [bisphenol S co-treated with Fulvestrant] results in decreased methylation of CELF4 gene (PMID 31601247)
- [bisphenol A co-treated with Fulvestrant] results in decreased methylation of CELF5 gene (PMID 31601247)
- [bisphenol A co-treated with Fulvestrant] results in decreased methylation of CELF6 gene (PMID 31601247)
- [bisphenol A co-treated with Fulvestrant] results in increased methylation of CEMIP gene (PMID 31601247)
- Cadmium inhibits the reaction [Fulvestrant results in decreased expression of CENPA mRNA] (PMID 31646340)
- Fulvestrant inhibits the reaction [Estradiol results in increased expression of CENPA mRNA] (PMID 31646340)
- [bisphenol A co-treated with Fulvestrant] results in decreased methylation of CENPP gene (PMID 31601247)
- [bisphenol A co-treated with Fulvestrant] results in increased methylation of CENPS-CORT gene (PMID 31601247)
- [bisphenol A co-treated with Fulvestrant] results in increased methylation of CENPT gene (PMID 31601247)
- [bisphenol A co-treated with Fulvestrant] results in increased methylation of CEP112 gene (PMID 31601247)
- [bisphenol F co-treated with Fulvestrant] results in increased methylation of CEP170 gene (PMID 31601247)
- [bisphenol F co-treated with Fulvestrant] results in increased methylation of CEP170B gene (PMID 31601247)
- [bisphenol S co-treated with Fulvestrant] results in decreased methylation of CEP20 gene (PMID 31601247)
- [bisphenol A co-treated with Fulvestrant] results in increased methylation of CEP295 gene (PMID 31601247)
- [bisphenol S co-treated with Fulvestrant] results in decreased methylation of CEP57 gene (PMID 31601247)
- [bisphenol A co-treated with Fulvestrant] results in increased methylation of CEP68 gene (PMID 31601247)
- [bisphenol A co-treated with Fulvestrant] results in increased methylation of CEP72 gene (PMID 31601247)
- [bisphenol A co-treated with Fulvestrant] results in increased methylation of CEP85 gene (PMID 31601247)
- [bisphenol A co-treated with Fulvestrant] results in increased methylation of CEP85L gene (PMID 31601247)
- [bisphenol A co-treated with Fulvestrant] results in increased methylation of CERS1 gene (PMID 31601247)
- [bisphenol F co-treated with Fulvestrant] results in increased methylation of CERS1 gene (PMID 31601247)
- [bisphenol F co-treated with Fulvestrant] results in increased methylation of CERS2 gene (PMID 31601247)
- [bisphenol A co-treated with Fulvestrant] results in decreased methylation of CERS3 gene (PMID 31601247)
- [bisphenol A co-treated with Fulvestrant] results in increased methylation of CERS6 gene (PMID 31601247)
- [bisphenol A co-treated with Fulvestrant] results in decreased methylation of CFAP100 gene (PMID 31601247)
- [bisphenol F co-treated with Fulvestrant] results in increased methylation of CFAP100 gene (PMID 31601247)
- [bisphenol A co-treated with Fulvestrant] results in increased methylation of CFAP107 gene (PMID 31601247)
- [bisphenol A co-treated with Fulvestrant] results in decreased methylation of CFAP119 gene (PMID 31601247)
- [bisphenol A co-treated with Fulvestrant] results in increased methylation of CFAP20 gene (PMID 31601247)
- [bisphenol S co-treated with Fulvestrant] results in increased methylation of CFAP298 gene (PMID 31601247)
- [bisphenol A co-treated with Fulvestrant] results in decreased methylation of CFAP299 gene (PMID 31601247)
- [bisphenol A co-treated with Fulvestrant] results in decreased methylation of CFAP418-AS1 gene (PMID 31601247)
- [bisphenol A co-treated with Fulvestrant] results in decreased methylation of CFAP46 gene (PMID 31601247)
- [bisphenol A co-treated with Fulvestrant] results in increased methylation of CFAP58 gene (PMID 31601247)
- [bisphenol F co-treated with Fulvestrant] results in decreased methylation of CFAP61 gene (PMID 31601247)
- [bisphenol A co-treated with Fulvestrant] results in increased methylation of CFAP69 gene (PMID 31601247)
- [bisphenol A co-treated with Fulvestrant] results in increased methylation of CFAP77 gene (PMID 31601247)
- [bisphenol F co-treated with Fulvestrant] results in increased methylation of CFAP97D1 gene (PMID 31601247)
- [bisphenol A co-treated with Fulvestrant] results in decreased methylation of CFP gene (PMID 31601247)
- [bisphenol A co-treated with Fulvestrant] results in decreased methylation of CFTR gene (PMID 31601247)
- Fulvestrant inhibits the reaction [bifenthrin results in increased secretion of CGA protein] (PMID 24938463)
- Fulvestrant inhibits the reaction [Estradiol results in increased expression of CGA protein] (PMID 19580841)
- Fulvestrant inhibits the reaction [Zearalenone results in increased expression of CGA protein] (PMID 19580841)
- [bisphenol A co-treated with Fulvestrant] results in increased methylation of CHAC1 gene (PMID 31601247)
- [bisphenol A co-treated with Fulvestrant] results in decreased methylation of CHAT gene (PMID 31601247)
- [bisphenol A co-treated with Fulvestrant] results in increased methylation of CHCHD10 gene (PMID 31601247)
- [bisphenol A co-treated with Fulvestrant] results in decreased methylation of CHCHD6 gene (PMID 31601247)
- [bisphenol A co-treated with Fulvestrant] results in increased methylation of CHD7 gene (PMID 31601247)
- [bisphenol F co-treated with Fulvestrant] results in decreased methylation of CHD9 gene (PMID 31601247)
- [bisphenol A co-treated with Fulvestrant] results in increased methylation of CHDH gene (PMID 31601247)
- [bisphenol A co-treated with Fulvestrant] results in increased methylation of CHI3L1 gene (PMID 31601247)
- [bisphenol A co-treated with Fulvestrant] affects the methylation of CHID1 gene (PMID 31601247)
- [bisphenol A co-treated with Fulvestrant] results in increased methylation of CHIT1 gene (PMID 31601247)
- [bisphenol A co-treated with Fulvestrant] results in decreased methylation of CHL1 gene (PMID 31601247)
- [bisphenol F co-treated with Fulvestrant] results in increased methylation of CHLSN gene (PMID 31601247)
- [bisphenol A co-treated with Fulvestrant] results in decreased methylation of CHML gene (PMID 31601247)
- [bisphenol A co-treated with Fulvestrant] results in increased methylation of CHMP2B gene (PMID 31601247)
- [bisphenol A co-treated with Fulvestrant] results in decreased methylation of CHMP4B gene (PMID 31601247)
- [bisphenol A co-treated with Fulvestrant] results in increased methylation of CHN1 gene (PMID 31601247)
- [bisphenol A co-treated with Fulvestrant] affects the methylation of CHN2 gene (PMID 31601247)
- [bisphenol A co-treated with Fulvestrant] results in increased methylation of CHODL gene (PMID 31601247)
- [bisphenol S co-treated with Fulvestrant] results in decreased methylation of CHODL gene (PMID 31601247)
- [bisphenol F co-treated with Fulvestrant] results in increased methylation of CHPF gene (PMID 31601247)
- [bisphenol S co-treated with Fulvestrant] results in increased methylation of CHRNB4 gene (PMID 31601247)
- [bisphenol A co-treated with Fulvestrant] results in increased methylation of CHRNE gene (PMID 31601247)
- [bisphenol A co-treated with Fulvestrant] results in decreased methylation of CHST11 gene (PMID 31601247)
- [bisphenol A co-treated with Fulvestrant] results in increased methylation of CHST15 gene (PMID 31601247)
- [bisphenol A co-treated with Fulvestrant] results in increased methylation of CHST2 gene (PMID 31601247)
- [bisphenol A co-treated with Fulvestrant] results in decreased methylation of CHST8 gene (PMID 31601247)
- [bisphenol A co-treated with Fulvestrant] results in increased methylation of CHTF8 gene (PMID 31601247)
- Fulvestrant promotes the reaction [Tetradecanoylphorbol Acetate results in increased phosphorylation of CHUK protein] (PMID 26220752)
- [bisphenol F co-treated with Fulvestrant] results in increased methylation of CIAO3 gene (PMID 31601247)
- [bisphenol A co-treated with Fulvestrant] results in increased methylation of CIAPIN1 gene (PMID 31601247)
- [bisphenol A co-treated with Fulvestrant] results in decreased methylation of CIBAR1-DT gene (PMID 31601247)
- [bisphenol A co-treated with Fulvestrant] results in increased methylation of CIMAP1A gene (PMID 31601247)
- [bisphenol A co-treated with Fulvestrant] results in increased methylation of CIMAP2 gene (PMID 31601247)
- [bisphenol S co-treated with Fulvestrant] results in increased methylation of CIMIP2C gene (PMID 31601247)
- Estradiol inhibits the reaction [Fulvestrant results in increased expression of CITED2 mRNA] (PMID 31646340)
- Fulvestrant inhibits the reaction [Estradiol results in decreased expression of CKB mRNA] (PMID 31646340)
- [bisphenol A co-treated with Fulvestrant] results in decreased methylation of CKMT2 gene (PMID 31601247)
- [bisphenol A co-treated with Fulvestrant] results in decreased methylation of CKS1B gene (PMID 31601247)
- [bisphenol A co-treated with Fulvestrant] results in increased methylation of CLASP1 gene (PMID 31601247)
- [bisphenol A co-treated with Fulvestrant] results in decreased methylation of CLCN1 gene (PMID 31601247)
- [bisphenol A co-treated with Fulvestrant] results in decreased methylation of CLCN6 gene (PMID 31601247)
- [bisphenol A co-treated with Fulvestrant] results in decreased methylation of CLDN10 gene (PMID 31601247)
- [bisphenol A co-treated with Fulvestrant] results in increased methylation of CLDN11 gene (PMID 31601247)
- [bisphenol A co-treated with Fulvestrant] results in decreased methylation of CLDN15 gene (PMID 31601247)
- [bisphenol A co-treated with Fulvestrant] results in decreased methylation of CLDN18 gene (PMID 31601247)
- [bisphenol A co-treated with Fulvestrant] results in increased methylation of CLDN5 gene (PMID 31601247)
- [bisphenol A co-treated with Fulvestrant] results in decreased methylation of CLEC16A gene (PMID 31601247)
- [bisphenol A co-treated with Fulvestrant] results in decreased methylation of CLEC1A gene (PMID 31601247)
- [bisphenol A co-treated with Fulvestrant] results in increased methylation of CLEC4E gene (PMID 31601247)
- [bisphenol F co-treated with Fulvestrant] results in decreased methylation of CLEC6A gene (PMID 31601247)
- [bisphenol A co-treated with Fulvestrant] results in increased methylation of CLIC1 gene (PMID 31601247)
- [bisphenol F co-treated with Fulvestrant] results in increased methylation of CLMN gene (PMID 31601247)
- [bisphenol F co-treated with Fulvestrant] results in decreased methylation of CLNK gene (PMID 31601247)
- [bisphenol A co-treated with Fulvestrant] results in decreased methylation of CLP1 gene (PMID 31601247)
- [bisphenol A co-treated with Fulvestrant] results in increased methylation of CLTC gene (PMID 31601247)
- [bisphenol A co-treated with Fulvestrant] results in decreased methylation of CLTCL1 gene (PMID 31601247)
- [bisphenol F co-treated with Fulvestrant] results in decreased methylation of CLTRN gene (PMID 31601247)
- Fulvestrant inhibits the reaction [bisphenol A inhibits the reaction [Doxorubicin results in increased expression of CLU mRNA]] (PMID 26320837)
- [bisphenol A co-treated with Fulvestrant] results in decreased methylation of CLUH gene (PMID 31601247)
- [bisphenol F co-treated with Fulvestrant] results in decreased methylation of CLVS1 gene (PMID 31601247)
- [bisphenol A co-treated with Fulvestrant] results in decreased methylation of CMIP gene (PMID 31601247)
- [bisphenol A co-treated with Fulvestrant] affects the methylation of CMSS1 gene (PMID 31601247)
- [bisphenol S co-treated with Fulvestrant] results in increased methylation of CNN1 gene (PMID 31601247)
- [bisphenol A co-treated with Fulvestrant] results in increased methylation of CNN2 gene (PMID 31601247)
- [bisphenol S co-treated with Fulvestrant] results in increased methylation of CNNM1 gene (PMID 31601247)
- [bisphenol A co-treated with Fulvestrant] results in increased methylation of CNOT1 gene (PMID 31601247)
- [bisphenol S co-treated with Fulvestrant] results in decreased methylation of CNOT2 gene (PMID 31601247)
- [bisphenol A co-treated with Fulvestrant] results in increased methylation of CNOT6L gene (PMID 31601247)
- [bisphenol A co-treated with Fulvestrant] results in decreased methylation of CNOT7 gene (PMID 31601247)
- [bisphenol A co-treated with Fulvestrant] results in increased methylation of CNPY3 gene (PMID 31601247)
- [bisphenol A co-treated with Fulvestrant] results in increased methylation of CNRIP1 gene (PMID 31601247)
- [bisphenol A co-treated with Fulvestrant] results in decreased methylation of CNTN4 gene (PMID 31601247)
- [bisphenol A co-treated with Fulvestrant] results in decreased methylation of CNTNAP5 gene (PMID 31601247)
- [bisphenol A co-treated with Fulvestrant] results in increased methylation of COA8 gene (PMID 31601247)
- [bisphenol A co-treated with Fulvestrant] affects the methylation of COBL gene (PMID 31601247)
- [bisphenol A co-treated with Fulvestrant] results in increased methylation of COBLL1 gene (PMID 31601247)
- [bisphenol F co-treated with Fulvestrant] results in increased methylation of COBLL1 gene (PMID 31601247)
- [bisphenol A co-treated with Fulvestrant] results in decreased methylation of COG2 gene (PMID 31601247)
- [bisphenol A co-treated with Fulvestrant] results in increased methylation of COG3 gene (PMID 31601247)
- [bisphenol A co-treated with Fulvestrant] results in increased methylation of COG8 gene (PMID 31601247)
- [bisphenol A co-treated with Fulvestrant] results in decreased methylation of COL10A1 gene (PMID 31601247)
- [bisphenol F co-treated with Fulvestrant] results in decreased methylation of COL11A2 gene (PMID 31601247)
- [bisphenol S co-treated with Fulvestrant] results in increased methylation of COL11A2 gene (PMID 31601247)
- [bisphenol A co-treated with Fulvestrant] results in decreased methylation of COL13A1 gene (PMID 31601247)
- [bisphenol A co-treated with Fulvestrant] affects the methylation of COL15A1 gene (PMID 31601247)
- [bisphenol S co-treated with Fulvestrant] results in decreased methylation of COL22A1 gene (PMID 31601247)
- [bisphenol A co-treated with Fulvestrant] results in decreased methylation of COL23A1 gene (PMID 31601247)
- [bisphenol A co-treated with Fulvestrant] results in increased methylation of COL24A1 gene (PMID 31601247)
- [bisphenol A co-treated with Fulvestrant] results in increased methylation of COL25A1 gene (PMID 31601247)
- [bisphenol A co-treated with Fulvestrant] results in increased methylation of COL27A1 gene (PMID 31601247)
- [bisphenol A co-treated with Fulvestrant] results in increased methylation of COL4A1 gene (PMID 31601247)
- [bisphenol A co-treated with Fulvestrant] results in increased methylation of COL5A1 gene (PMID 31601247)
- [bisphenol A co-treated with Fulvestrant] results in decreased methylation of COL5A2 gene (PMID 31601247)
- [bisphenol F co-treated with Fulvestrant] results in decreased methylation of COL5A2 gene (PMID 31601247)
- [bisphenol S co-treated with Fulvestrant] results in decreased methylation of COL6A1 gene (PMID 31601247)
- [bisphenol A co-treated with Fulvestrant] affects the methylation of COL6A3 gene (PMID 31601247)
- [bisphenol S co-treated with Fulvestrant] results in increased methylation of COL6A5 gene (PMID 31601247)
- [bisphenol F co-treated with Fulvestrant] results in decreased methylation of COL8A1 gene (PMID 31601247)
- [bisphenol S co-treated with Fulvestrant] results in increased methylation of COLGALT2 gene (PMID 31601247)
- [bisphenol S co-treated with Fulvestrant] results in increased methylation of COMMD1 gene (PMID 31601247)
- Fulvestrant inhibits the reaction [bisphenol A results in decreased expression of COMT mRNA] (PMID 24040167)
- Fulvestrant inhibits the reaction [butylbenzyl phthalate results in decreased expression of COMT mRNA] (PMID 24040167)
- Fulvestrant inhibits the reaction [Cadmium results in decreased expression of COMT mRNA] (PMID 31646340)
- Fulvestrant inhibits the reaction [daidzein results in decreased expression of COMT mRNA] (PMID 18192686, 18497090)
- Fulvestrant inhibits the reaction [Dibutyl Phthalate results in decreased expression of COMT mRNA] (PMID 24040167)
- Fulvestrant inhibits the reaction [Estradiol results in decreased expression of COMT mRNA] (PMID 18192686, 18497090)
- Fulvestrant inhibits the reaction [Genistein results in decreased expression of COMT mRNA] (PMID 18192686, 18497090)
- [bisphenol S co-treated with Fulvestrant] results in increased methylation of COPB2 gene (PMID 31601247)
- [bisphenol F co-treated with Fulvestrant] results in increased methylation of COQ8A gene (PMID 31601247)
- [bisphenol A co-treated with Fulvestrant] affects the methylation of CORIN gene (PMID 31601247)
- [bisphenol A co-treated with Fulvestrant] results in increased methylation of CORO1C gene (PMID 31601247)
- [bisphenol F co-treated with Fulvestrant] results in increased methylation of CORO2B gene (PMID 31601247)
- [bisphenol A co-treated with Fulvestrant] results in decreased methylation of COXFA4L2 gene (PMID 31601247)
- [bisphenol A co-treated with Fulvestrant] results in increased methylation of CPA3 gene (PMID 31601247)
- [bisphenol A co-treated with Fulvestrant] results in decreased methylation of CPA6 gene (PMID 31601247)
- [bisphenol A co-treated with Fulvestrant] results in increased methylation of CPEB2-DT gene (PMID 31601247)
- [bisphenol A co-treated with Fulvestrant] results in increased methylation of CPEB3 gene (PMID 31601247)
- [bisphenol A co-treated with Fulvestrant] affects the methylation of CPED1 gene (PMID 31601247)
- [bisphenol A co-treated with Fulvestrant] results in decreased methylation of CPLX1 gene (PMID 31601247)
- [bisphenol A co-treated with Fulvestrant] results in increased methylation of CPLX4 gene (PMID 31601247)
- [bisphenol A co-treated with Fulvestrant] results in increased methylation of CPN2 gene (PMID 31601247)
- [bisphenol A co-treated with Fulvestrant] results in decreased methylation of CPNE3 gene (PMID 31601247)
- [bisphenol A co-treated with Fulvestrant] results in increased methylation of CPNE7 gene (PMID 31601247)
- [bisphenol A co-treated with Fulvestrant] results in decreased methylation of CPNE8 gene (PMID 31601247)
- [bisphenol A co-treated with Fulvestrant] results in decreased methylation of CPOX gene (PMID 31601247)
- [bisphenol S co-treated with Fulvestrant] results in increased methylation of CPPED1 gene (PMID 31601247)
- [bisphenol A co-treated with Fulvestrant] results in decreased methylation of CPQ gene (PMID 31601247)
- [bisphenol A co-treated with Fulvestrant] results in increased methylation of CPVL gene (PMID 31601247)
- [bisphenol A co-treated with Fulvestrant] results in increased methylation of CPZ gene (PMID 31601247)
- [bisphenol A co-treated with Fulvestrant] results in decreased methylation of CR1 gene (PMID 31601247)
- [bisphenol A co-treated with Fulvestrant] results in decreased methylation of CRACD gene (PMID 31601247)
- [bisphenol A co-treated with Fulvestrant] results in increased methylation of CRACR2A gene (PMID 31601247)
- [bisphenol A co-treated with Fulvestrant] affects the methylation of CRADD gene (PMID 31601247)
- [bisphenol A co-treated with Fulvestrant] results in decreased methylation of CRAMP1 gene (PMID 31601247)
- Cadmium inhibits the reaction [Fulvestrant results in increased expression of CRB2 mRNA] (PMID 31646340)
- [bisphenol A co-treated with Fulvestrant] results in decreased methylation of CRCP gene (PMID 31601247)
- [bisphenol A co-treated with Fulvestrant] affects the methylation of CREB5 gene (PMID 31601247)
- [bisphenol F co-treated with Fulvestrant] results in decreased methylation of CREB5 gene (PMID 31601247)
- [bisphenol A co-treated with Fulvestrant] results in increased methylation of CREBBP gene (PMID 31601247)
- Fulvestrant inhibits the reaction [[FSHB protein co-treated with TGFB1 protein] promotes the reaction [CREBBP protein binds to CYP11A1 gene]] (PMID 18511507)
- Fulvestrant inhibits the reaction [[FSHB protein co-treated with TGFB1 protein] promotes the reaction [CREBBP protein binds to HSD3B gene]] (PMID 18511507)
- Fulvestrant inhibits the reaction [TGFB1 protein promotes the reaction [FSHB protein promotes the reaction [ESR1 protein binds to CREBBP protein]]] (PMID 18511507)
- Fulvestrant inhibits the reaction [[TNF protein co-treated with Resveratrol] promotes the reaction [CREBBP protein binds to IL6 promoter]] (PMID 24771768)
- [bisphenol A co-treated with Fulvestrant] results in increased methylation of CREG2 gene (PMID 31601247)
- [bisphenol S co-treated with Fulvestrant] results in increased methylation of CREM gene (PMID 31601247)
